Pathway: protein pupylation
Organism: Bifidobacterium animalis subsp. lactis (strain Bl-04 / DGCC2908 / RB 4825 / SD5219)

Class: Protein modification

Member: Pup--protein ligase, gene pafA (Balac_0641), UniProt C6A7B6, EC 6.3.1.19
  ATP + [prokaryotic ubiquitin-like protein]-L-glutamate + [protein]-L-lysine = ADP + phosphate + N(6)-([prokaryotic ubiquitin-like protein]-gamma-L-glutamyl)-[protein]-L-lysine.
  Function: Catalyzes the covalent attachment of the prokaryotic ubiquitin-like protein modifier Pup to the proteasomal substrate proteins, thereby targeting them for proteasomal degradation. This tagging system is termed pupylation. The ligation reaction involves the side-chain carboxylate of the C-terminal glutamate of Pup and the side-chain amino group of a substrate lysine.
  Evidence for the pathway: by sequence model
